YNCB0017C (SGD:S000006526)
GO-CAM causal activity model. Organism: Saccharomyces cerevisiae S288C.

Annotated activities:
- YNCB0017C acts in translational elongation [PMID 9023104]
- YNCB0017C has triplet codon-amino acid adaptor activity [PMID 9023104]
Other statements:
- YNCB0017C (located in cytosol) [PMID 9023104]